cAMP-dependent protein kinase complex
GO-CAM causal activity model. Organism: Saccharomyces cerevisiae S288C.

Activities:
1. activity of CPX-536 [mutant phenotype: PMID 38446618]
   part of: cellular response to nutrient [PMID 38446618]
Other statements:
- CPX-536 (active in cytoplasm) [direct assay: PMID 12024012]

Gene products: CPX-536